# Butaclamol hydrochloride (USAN)
KEGG drug D02641

## Properties
* Formula: C25H31NO. HCl
* Exact mass: 397.2172
* Mol weight: 397.98

## Efficacy
* Antipsychotic

## Targets
* DRD1
* DRD2

## Pathways of the targets
* Calcium signaling pathway (hsa04020)
* Neuroactive ligand-receptor interaction (hsa04080)
* Gap junction (hsa04540)

## Interactions
* Drug interaction

## Class
* Neuropsychiatric agent
* DG01478  Dopamine antagonist

## Classification
* Drug groups > Neuropsychiatric agent > DG01478  Dopamine antagonist
* Target-based classification of drugs > G Protein-coupled receptors > Rhodopsin family > Dopamine > DRD1
* Target-based classification of drugs > G Protein-coupled receptors > Rhodopsin family > Dopamine > DRD2

## Cross-references
* CAS: 36504-94-6
* PubChem: 17396811
* LigandBox: D02641
